Pathway figure: Current gene therapy treatments for PD
Paper: Gene Therapy for the Treatment of Parkinson’s Disease: The Nature of the Biologics Expands the Future Indications. Massimo S. Fiandaca, et al. Pharmaceuticals (Basel). 2012 Jun;5(6):553-590. PMC3763661, F2
Text mining of the figure suggests these Homo sapiens genes: DDC, GAD1, EEF1A2

Caption: Current gene therapy treatments for PD. In each panel (A–D), the nigrostriatal (NS) neuron cell bodies (diamond shapes) are shown within the substantia nigra pars compacta (SNc), with normal (black), degenerating (gray), and degenerated (white) perikarya and axons projecting to the putamen. The reciprocal striatonigral pathway is depicted (orange dashed arrow). Typically, NS dopaminergic (DAergic) neurons (black diamond) influence putamenal neurons. Excitatory putamenal neurons (black circles and arrows) project to the globus pallidus, where inhibitory neurons (white circles and arrows) are activated. Inhibitory tone from the globus pallidus suppresses excitatory output from the subthalamic nucleus (STN), and thereby maintains normal motor control. In PD, the loss of excitatory DAergic input to the putamen, therefore leads to a relative increase output from the STN, leading to motor dysfunction. (A) GAD gene therapy. Stereotactic delivery (yellow arrow) of AAV2-GAD (green circle) into the bilateral STN allows increased local GABA production, thereby inhibiting excitatory STN output and improving motor system dysfunction; (B) AADC gene therapy. AAV2-AADC (yellow circle) delivery to the bilateral putamen replaces lost AADC. Re-establishing the DAergic stimulation of striatal neurons helps normalize the motor feedback loop through globus pallidus and STN; (C) NTRN gene therapy. AAV2-NTRN (and GDNF) (blue circle) delivery provides local production of NTRN and enhances residual DAergic cell function within the putamen. Retrograde transport of AAV2-NTRN within residual intact DAergic nigral neurons, as well as anterograde transport of AAV2-NTRN via the striatonigral pathway (dashed orange arrow) to the SNc, further improves DAergic neuronal function and survival. Injection of vector into SN is not shown but would increase the amount of AAV2-NTRN within the SN, independent of the anterograde transport pathway; (D) AADC+ gene therapy. Lentiviral (LV) vector delivery, carrying the tripartite gene construct for the dopamine biosynthetic enzymes (TH/GCH1/AADC) (red circle), allows restoration of excitatory DAergic tone within the putamen.
